Reaction: a cis,cis-delta3,21-C40:2-[acp] + Malonyl-acyl-carrierprotein- = a cis,cis-delta5,23-3-oxo-C42:2-[acp] + CO2 + Holo-ACP-Synthases
Not balanced or not checked.

The same reaction in each source database:
- ModelSEED: Malonyl-acyl-carrierprotein- + a cis,cis-delta3,21-C40:2-[acp] = CO2 + Holo-ACP-Synthases + a cis,cis-delta5,23-3-oxo-C42:2-[acp]

Names: cis,cis-delta5,23-3-oxo-C42:2-[acyl-carrier protein] synthase; RXN1G-79.c; beta-ketoacyl-[acyl-carrier-protein] synthase II
EC numbers: 2.3.1.179 (beta-ketoacyl-[acyl-carrier-protein] synthase II)
Source identifiers: ModelSEED rxn26698
MetaNetX MNXR177855
